Pathway-network diagram constructed with identified metabolites
Serum Metabolomics for Biomarker Screening of Esophageal Squamous Cell Carcinoma and Esophageal Squamous Dysplasia Using Gas Chromatography-Mass Spectrometry. Su Zhang, et al. ACS Omega. 2020 Oct 20;5(41):26402-26412. PMC7581083, F3

Pathway-network diagram constructed with identified metabolites. Pathway ①: arginine, proline, glutamate, aspartate, and asparagine metabolism; pathway ②: valine, leucine, and isoleucine degradation; pathway ③: galactose metabolism; pathway ④: TCA cycle, glycolysis, and gluconeogenesis; pathway ⑤: biosynthesis of saturated and unsaturated fatty acids; pathway ⑥: glycine, serine, alanine, and threonine metabolism; and pathway ⑦: purine metabolism.
